Pathway figure: T cells metabolic reprogramming
Paper: Metabolic Reprogramming—A New Era How to Prevent and Treat Graft Versus Host Disease After Allogeneic Hematopoietic Stem Cell Transplantation Has Begun. Reena Kumari, et al. Front Pharmacol. 2020;11:588449. PMC7748087, F3

Caption: T cells metabolic reprogramming. Naïve T cells are highly dependent on Oxidative Phosphorylation (OXPHOS) and utilize catabolic metabolism which involves breaking down metabolites into smaller units that are either metabolized to produce energy or utilized in anabolic reactions. Upon antigen recognition, naïve T cells differentiate into Teff cells and most of these Teff cells die upon antigen clearance, but a subset of long-lived memory T cells (Tm) sustain. Teff cells show metabolic shift to glycolysis and show increased pentose phosphate pathway activity. Teff cells tend to utilize glutamine instead of glucose as a major lipogenic precursor. Teff cells show hyperpolarized mitochondrial membrane potential, with a simultaneous rise in the production of reactive oxygen species (ROS) that further mediate damage and inflammation. Tm cells show increased fatty acid oxidation. Rapamycin, which inhibits glycolysis, and Metformin which induces AMPK activity, that is involved in glycolysis inhibition, have shown to attenuate GVHD. This is mediated by enhanced fatty acid oxidation (FAO) in donor T cells which may reduce alloreactivity of T cells and enhance regulatory T cell (Treg) function.
